MNXR131172: aldehyde dehydrogenase (NAD(+))

Reaction: NADH + Glutathione-4-Oxonon-2-enoic acid = Glutathione-4-Oxonon-2-enal + NAD(+) + H2O
Not balanced or not checked.
Compounds:
- NADH (MNXM10; chebi:57945), C21H27N7O14P2, charge -2, SMILES NC(=O)C1=CN([C@@H]2O[C@H](COP(=O)([O-])OP(=O)([O-])OC[C@H]3O[C@@H](N4C=NC5=C4N=CN=C5N)[C@H](O)[C@@H]3O)[C@@H](O)[C@H]2O)C=CC1
- Glutathione-4-Oxonon-2-enoic acid (MNXM167831; sabiorkM:27495)
- Glutathione-4-Oxonon-2-enal (MNXM163399; sabiorkM:18819)
- NAD(+) (MNXM8; chebi:57540), C21H26N7O14P2, charge -1, SMILES NC(=O)C1=CC=C[N+]([C@@H]2O[C@H](COP(=O)([O-])OP(=O)([O-])OC[C@H]3O[C@@H](N4C=NC5=C4N=CN=C5N)[C@H](O)[C@@H]3O)[C@@H](O)[C@H]2O)=C1
- H2O (WATER; mnx:WATER), H2O, charge 0, SMILES [H]O[H]
EC numbers: 1.2.1.3 (aldehyde dehydrogenase (NAD(+)))

The same reaction in each source database:
- SABIO-RK 12225: NAD+ + H2O + Glutathione-4-Oxonon-2-enal = NADH + H+ + Glutathione-4-Oxonon-2-enoic acid
